OxIAA-Asp-N-Glc-Glc (cpd25748) in ModelSEED biochemistry

formula C26H32N2O16, charge -2, mass 630.0; SMILES O=C([O-])C[C@H](NC(=O)CC1C(=O)N([C@@H]2O[C@H](CO)[C@@H](O[C@@H]3O[C@H](CO)[C@@H](O)[C@H](O)[C@H]3O)[C@H](O)[C@H]2O)c2ccccc21)C(=O)[O-]; InChIKey DYFLXRJSODBNCV-JYOFUZOCSA-L

Synonyms: N-[beta-glucosyl-(1,4)-beta-glucosyl]-(oxindol-3-yl)acetyl-aspartate; glucopyranosyl-beta-1,4-glucopyranosyl-beta-1-N-oxindole-3-acetyl-N-aspartic acid; oxindole-3-acetyl-aspartate-N-beta-glucosyl-beta-1,4-glucose; oxindole-3-acetyl-aspartatic acid-N-beta-glucosyl-beta-1,4-glucose; oxindole-3-acetyl-aspartyl-N-beta-glucosyl-beta-1,4-glucoside

MetaCyc CPD-9603

Formed in:
- OxIAA-Asp-N-Glc + Glucosylated-Glucose-Acceptors <=> OxIAA-Asp-N-Glc-Glc + Non-Glucosylated-Glucose-Acceptors (rxn25373, EC 2.4.1.-)
- OxIAA-Asp-N-Glc + Glucosylated-Glucose-Acceptors <=> OxIAA-Asp-N-Glc-Glc (rxn42746)